Mechanisms of alcohol-induced tissue injury
Binge Drinking’s Effects on the Body. Patricia E. Molina, et al. Alcohol Res. 2018 Jan;39(1):99-109. PMC6104963, Figure 1

Mechanisms of alcohol-induced tissue injury. Alcohol contributes to tissue injury directly and indirectly through mechanisms including oxidative stress, inflammation, acetaldehyde adduct formation, barrier integrity disruption, decreased anabolic signaling, enhanced catabolic processes (particularly through the ubiquitin proteasome pathway), profibrotic changes, mitochondrial dysfunction and injury, and cell membrane perturbations. Note: mTORC1, mammalian target of rapamycin complex 1; mTORC2, mammalian target of rapamycin complex 2; ROS, reactive oxygen species. Source: Molina PE, Gardner JD, Souza-Smith FM, et al. Alcohol abuse: Critical pathophysiological processes and contribution to disease burden. Physiology. 2014;29(3)203–215.

Candidate Homo sapiens genes, from OCR of the figure and alias matching: MTOR, RICTOR, RPTOR, MLST8, MAPKAP1
